Complex: CIA targeting complex
Organism: Saccharomyces cerevisiae S288C
Complex Portal accession: CPX-2321
Also called: MMS19 complex

Interacts with target (apo)proteins, and transfers the transiently bound [4Fe-4S] cluster from the Cfd1-Nbp35 complex (CPX-385) as part of the iron-sulfur cluster (ISC) assembly system

Gene Ontology: CIA complex (GO:0097361); iron-sulfur cluster assembly (GO:0016226)

Components:
1. YHR122W (MIP18 family protein YHR122W, UniProt P38829)
2. MET18 (DNA repair/transcription protein MET18/MMS19, UniProt P40469)
3. CIA1 (Cytosolic iron-sulfur protein assembly protein 1, UniProt Q05583)

Evidence: biological system reconstruction evidence based on inference from background scientific knowledge used in manual assertion (ECO:0005547)
References: PMID 22678362, PMID 31781051